Organism: Brucella canis (strain ATCC 23365 / NCTC 10854 / RM-666)

Sub-pathway: L-homocysteine from S-adenosyl-L-homocysteine
Step 1 of 1: Adenosylhomocysteinase, gene ahcY (BCAN_A2143), UniProt A9M9T1, EC 3.13.2.1
  S-adenosyl-L-homocysteine + H2O = L-homocysteine + adenosine [RHEA:21708]
  Cofactors: NAD(+)
  Location: Cytoplasm
  Evidence for the pathway: by sequence model

Pathway: L-homocysteine biosynthesis (amino-acid biosynthesis) in Brucella canis (strain ATCC 23365 / NCTC 10854 / RM-666).
